# 3,6,8-Trihydroxy-2-naphthoate + Reduced acceptor + Oxygen <=> 3,6,7,8-Tetrahydroxy-2-naphthoate + Acceptor + H2O
KEGG reaction R11387

Equation
3,6,8-Trihydroxy-2-naphthoate + Reduced acceptor + Oxygen <=> 3,6,7,8-Tetrahydroxy-2-naphthoate + Acceptor + H2O

Compounds
H2O (C00001, H2O)
Oxygen (C00007, O2)
Acceptor (C00028)
Reduced acceptor (C00030)
3,6,8-Trihydroxy-2-naphthoate (C21320, C11H8O5)
3,6,7,8-Tetrahydroxy-2-naphthoate (C21321, C11H8O6)

Substrate-product pairs
3,6,8-Trihydroxy-2-naphthoate / 3,6,7,8-Tetrahydroxy-2-naphthoate (RC00236)

Pathways
Biosynthesis of enediyne antibiotics (map01059)
Metabolic pathways (map01100)
Biosynthesis of secondary metabolites (map01110)

Modules
Kedarcidin 2-hydroxynaphthoate moiety biosynthesis, malonyl-CoA => 3,6,8-trihydroxy-2-naphthoate => 3-hydroxy-7,8-dimethoxy-6-isopropoxy-2-naphthoyl-CoA (M00831)

Enzymes
(EC 1.14.-.-)

Orthologs
cytochrome P450 monooxygenase (kedN3, K21222)

Comment
cytochrome P450 monooxygenase
proposed pathway
